sod2 (ZFIN:ZDB-GENE-030131-7742)
Organism: Danio rerio
Type: Gene Ontology causal activity model

Annotated activities:
- sod2 acts causally upstream of or within innate immune response [PMID 25385799]
- sod2 acts causally upstream of or within response to methylmercury [PMID 15984772]
- sod2 acts causally upstream of or within response to cadmium ion [PMID 16799861]
- sod2 acts causally upstream of or within neutrophil homeostasis [PMID 25385799]
- sod2 acts causally upstream of or within removal of superoxide radicals [PMID 25385799]